Organism: Chlorobium phaeovibrioides (strain DSM 265 / 1930) (Prosthecochloris vibrioformis (strain DSM 265))

Sub-pathway: dimethylallyl diphosphate from (2E)-4-hydroxy-3-methylbutenyl diphosphate
Step 1 of 1: 4-hydroxy-3-methylbut-2-enyl diphosphate reductase, gene ispH (Cvib_1518), UniProt A4SGC0, EC 1.17.7.4
  isopentenyl diphosphate + 2 oxidized [2Fe-2S]-[ferredoxin] + H2O = (2E)-4-hydroxy-3-methylbut-2-enyl diphosphate + 2 reduced [2Fe-2S]-[ferredoxin] + 2 H(+) [RHEA:24488]
  dimethylallyl diphosphate + 2 oxidized [2Fe-2S]-[ferredoxin] + H2O = (2E)-4-hydroxy-3-methylbut-2-enyl diphosphate + 2 reduced [2Fe-2S]-[ferredoxin] + 2 H(+) [RHEA:24825]
  Cofactors: [4Fe-4S] cluster
  Function: Catalyzes the conversion of 1-hydroxy-2-methyl-2-(E)-butenyl 4-diphosphate (HMBPP) into a mixture of isopentenyl diphosphate (IPP) and dimethylallyl diphosphate (DMAPP). Acts in the terminal step of the DOXP/MEP pathway for isoprenoid precursor biosynthesis.
  Evidence for the pathway: by sequence model

Pathway: dimethylallyl diphosphate biosynthesis (isoprenoid biosynthesis) in Chlorobium phaeovibrioides (strain DSM 265 / 1930) (Prosthecochloris vibrioformis (strain DSM 265)).
